Text mining of the figure suggests these Homo sapiens genes: IDO1, IDO2, KMO, AHR, ARNT, KYNU, CD4, TRD

Caption: Mechanism illustration of tryptophan metabolism in cancer. Tryptophan is an essential amino acid that must be obtained through dietary intake. Its metabolism primarily occurs via three pathways: the kynurenine (KYN) pathway (approximately 95%), the serotonin (5-HT) pathway (about 1–2%), and the gut microbiota metabolic pathway (around 4–6%). These pathways play important roles in tumorigenesis, immune regulation, and cancer progression
Paper: Global research trends in tryptophan metabolism and cancer: a bibliometric and visualization analysis (2005–2024). Huanhuan Ma, et al. Front Oncol. 2025;15(NA). PMC12259445, F10
Pathway figure: Mechanism illustration of tryptophan metabolism in cancer
